Organism: Bacillus subtilis 168
Source: SubtiWiki

Genes in order:
1. ykaA (BSU_12850): unknown
2. pit (BSU_12840): low-affinity inorganic phosphate transporter, proton symporter

Repressed by: spo0A

Operon: ykaA to pit operon
